MNXR134740: R06744

Reaction: (E)-cinnamate (MNXM1371727) + H2O (WATER) = tropate (MNXM2872)
Mass and charge balanced.
Compounds:
- (E)-cinnamate (MNXM1371727; chebi:15669), C9H7O2, charge -1, SMILES O=C([O-])/C=C/C1=CC=CC=C1
- H2O (WATER; mnx:WATER), H2O, charge 0, SMILES [H]O[H]
- tropate (MNXM2872; chebi:17000), C9H9O3, charge -1, SMILES O=C([O-])C(CO)C1=CC=CC=C1

The same reaction in each source database:
- ModelSEED rxn04575: H2O + (E)-Cinnamate = Tropate
- ModelSEED rxn07149 (R06744): H2O + (E)-Cinnamate = Tropate
